dTTP + 2 H2O = dTMP + 2 phosphate + 2 H(+)
Rhea reaction RHEA:64956

Participants:
- dTTP [dTTP(4−)]: CHEBI:37568; formula C10H13N2O14P3, charge -4; SMILES Cc1cn([C@H]2C[C@H](O)[C@@H](COP(=O)([O-])OP(=O)([O-])OP(=O)([O-])[O-])O2)c(=O)[nH]c1=O
- 2 x H2O [water]: CHEBI:15377; formula H2O, charge 0; SMILES O
- dTMP [dTMP(2−)]: CHEBI:63528; formula C10H13N2O8P, charge -2; SMILES Cc1cn([C@H]2C[C@H](O)[C@@H](COP(=O)([O-])[O-])O2)c(=O)[nH]c1=O
- 2 x phosphate [hydrogenphosphate]: CHEBI:43474; formula HO4P, charge -2; SMILES O=P([O-])([O-])O
- 2 x H(+) [hydron]: CHEBI:15378; formula H, charge 1; SMILES [H+]
Reaction SMILES (left to right): CC1=CN([C@H]2C[C@H](O)[C@@H](COP(=O)([O-])OP(=O)([O-])OP(=O)([O-])[O-])O2)C(=O)NC1=O.[H]O[H].[H]O[H]>>CC1=CN([C@H]2C[C@H](O)[C@@H](COP(=O)([O-])[O-])O2)C(=O)NC1=O.O=P([O-])([O-])O.O=P([O-])([O-])O.[H+].[H+]
Status: approved, chemically balanced.
Cross-references: MetaCyc RXN-14200
Comment: Multi-step reaction: RHEA:19013 and RHEA:64960.
Specific form of: a 2'-deoxyribonucleoside 5'-triphosphate + 2 H2O = a 2'-deoxyribonucleoside 5'-phosphate + 2 phosphate + 2 H(+) (RHEA:64912)

Literature: PMID:15576788
